2 hydrogencarbonate(out) + Na(+)(out) = 2 hydrogencarbonate(in) + Na(+)(in)
Rhea reaction RHEA:72215

Left side:
- 2 x hydrogencarbonate (outside): CHEBI:17544; formula CHO3, charge -1; SMILES O=C([O-])O
- Na(+) [sodium(1+)] (outside): CHEBI:29101; formula Na, charge 1; SMILES [Na+]
Right side:
- 2 x hydrogencarbonate (inside): CHEBI:17544; formula CHO3, charge -1; SMILES O=C([O-])O
- Na(+) [sodium(1+)] (inside): CHEBI:29101; formula Na, charge 1; SMILES [Na+]
Reaction SMILES (left to right): O=C([O-])O.O=C([O-])O.[Na+]>>O=C([O-])O.O=C([O-])O.[Na+]
Status: approved, transport across a membrane, chemically balanced.

Enzymes curated in Swiss-Prot (10 proteins, 7 organisms):
- Ambystoma tigrinum (Eastern tiger salamander): SLC4A4, Electrogenic sodium bicarbonate cotransporter 1 (O13134; experimental; PMID:9163427)
- Bos taurus (Bovine): SLC4A4, Electrogenic sodium bicarbonate cotransporter 1 (Q9GL77; experimental; PMID:11029313)
- Homo sapiens (Human): SLC4A5, Electrogenic sodium bicarbonate cotransporter 4 (Q9BY07; experimental; PMID:26447209); SLC4A4, Electrogenic sodium bicarbonate cotransporter 1 (Q9Y6R1; experimental; PMID:10069984, PMID:11744745, PMID:12411514, PMID:12730338, PMID:12907161, PMID:14567693, PMID:15218065, PMID:15713912, PMID:15817634, PMID:15930088, PMID:16636648, PMID:16769890, PMID:17661077, PMID:23324180, PMID:23636456, PMID:29500354, PMID:9651366)
- Mus musculus (Mouse): Slc4a5, Electrogenic sodium bicarbonate cotransporter 4 (E9Q3M5; by similarity); Slc4a4, Electrogenic sodium bicarbonate cotransporter 1 (O88343; experimental; PMID:12388213, PMID:19033647)
- Oryctolagus cuniculus (Rabbit): SLC4A4, Electrogenic sodium bicarbonate cotransporter 1 (Q9XSZ4; experimental; PMID:10348822)
- Rattus norvegicus (Rat): Slc4a5, Electrogenic sodium bicarbonate cotransporter 4 (Q6RI88; by similarity); Slc4a4, Electrogenic sodium bicarbonate cotransporter 1 (Q9JI66; experimental; PMID:10648705, PMID:10837348)
- Sus scrofa (Pig): SLC4A4, Electrogenic sodium bicarbonate cotransporter 1 (Q4U116; by similarity)

Literature: PMID:10516286, PMID:11997242, PMID:11230510
